# mtnWXBD

Organism: Bacillus subtilis 168
Source: DBTBS 4.1

Genes
Genes Synonyms Direction Genome position Function COG ID
ykrW mtnW + 1427034..1428278 COG1850G
ykrX mtnX + 1428275..1428982 COG4359E
ykrY mtnY, mtnB + 1428940..1429569 COG0235G
ykrZ mtnZ, mtnD + 1428892..1429428

 

Operon evidence: Northern blot (3.2 kb transcript)
Reference: Sekowska A & Danchin A (2002)
Comments: An 2.5 kb transcript was also found, which may be the result of RNA processing at the end of the S-box regulatory sequence of the 5' extremity of the transcript

Promoters

Binding factor Regulation Location Absolute position Binding seq.(cis-element) Experimental evidence
SigA Promoter -50:+26 1426807..1426882 TACCCAAAAAAGCATTGACAAGACCTTATAACGATGGGATAATTCAAAATAATTTATAAAATCTATATTTTCTTAT Sekowska A & Danchin A (2002): PE
SigA Promoter -53:+11 1426823..1426886 GACAAGACCTTATAACGATGGGATAATTCAAAATAATTTATAAAATCTATATTTTCTTATCAAG Sekowska A & Danchin A (2002): PE

Terminator

Terminator sequence Absolute position Position from stop codon Free energy [kcal/mol] Downstream of
AATAAGCGTGAGATAGCCCCGTTCATCGAACGGGGCTTTTTATATTTATTG
               >>>>>>>>>   <<<<<<<<<
1430131..1430151
562..582
-18.4
ykrY
